MNXR201650: reaction in the MetaNetX namespace

Reaction: (S)-malate (MNXM1107192) [side 1] + 3 Na(+) (MNXM27) [side 1] = (S)-malate (MNXM1107192) [side 2] + 3 Na(+) (MNXM27) [side 2]
Mass and charge balanced. Transport between compartments.
Compounds:
- (S)-malate (MNXM1107192; chebi:15589), C4H4O5, charge -2, SMILES O=C([O-])C[C@H](O)C(=O)[O-]
- Na(+) (MNXM27; chebi:29101), Na, charge 1, SMILES [Na+]

The same reaction in each source database:
- Rhea 71943: (S)-malate(out) + 3 Na(+)(out) = (S)-malate(in) + 3 Na(+)(in)
- Rhea 72295: malate(out) + 3 Na(+)(out) = malate(in) + 3 Na(+)(in)
